Relations of Homo sapiens ORAI2 in Comparative Toxicogenomics Database, through Pathway Commons
Gene-to-gene relations here were derived automatically, often by joining two papers through a shared chemical. They need not mean that one gene acts on the other.

ORAI2 has its expression controlled by NOG [PMID 27188386]; TGFB1 [PMID 30165855].
ORAI2 is affected by (-)-epigallocatechin 3-gallate [PMID 22079256]; 17beta-estradiol [PMID 30165855, 31614463]; Arsenic [PMID 25304211]; FR900359 [PMID 37730182]; all-trans-retinoic acid [PMID 33167477]; aristolochic acid A [PMID 33212167]; benzene [PMID 19162166]; benzo[a]pyrene [PMID 21632981, 23735875, 27901495]; bortezomib [PMID 20977926]; butanal [PMID 26079696]; cobalt dichloride [PMID 19376846]; copper(II) sulfate [PMID 19549813]; dorsomorphin [PMID 27188386]; doxorubicin [PMID 29803840]; lead(0) [PMID 19921347]; methyl methanesulfonate [PMID 23649840]; methylarsonous acid [PMID 23487506]; nickel atom [PMID 24768652, 25583101]; ozone [PMID 35430440]; potassium chromate [PMID 22079256]; progesterone [PMID 19690047, 21540246]; sunitinib [PMID 31533062]; trichostatin A [PMID 24935251, 26272509, 27188386]; urethane [PMID 28818685]; valproic acid [PMID 23179753, 29154799].